glutamate-1-semialdehyde aminotransferase (Glutamate-1-semialdehyde 2,1-aminomutase, hemL, UniProt P23893)

Organism: Escherichia coli K-12
Cofactors: Pyridoxal 5'-phosphate
EC: 5.4.3.8
Copies in the complex: 2

Reactions catalysed
8 (S)-4-amino-5-oxopentanoate => 8 5-Aminolevulinic acid

Function
Involved in glutamate-1-semialdehyde 2,1-aminomutase activity. (S)-4-amino-5-oxopentanoate = 5- aminolevulinate.